Relations of Homo sapiens EFCAB10 in Comparative Toxicogenomics Database, through Pathway Commons

EFCAB10 is affected by 17beta-estradiol [PMID 31614463]; aflatoxin B1 [PMID 30157460]; benzo[a]pyrene [PMID 27901495, 30157460]; bisphenol A [PMID 31601247]; cisplatin [PMID 27392435]; methylmercury chloride [PMID 28001369]; paracetamol [PMID 22230336]; permethrin [PMID 37047231]; propanal [PMID 26079696].